EC 1.14.14.25: cholesterol 24-hydroxylase

Other names: cholesterol 24-monooxygenase; cholesterol 24S-hydroxylase; CYP46A1; cytochrome P450 46A1
Class: Oxidoreductases (EC 1.-.-.-) > Acting on paired donors, with incorporation or reduction of molecular oxygen. The oxygen incorporated need not be derived from O2 (EC 1.14.-.-) > With reduced flavin or flavoprotein as one donor, and incorporation of one atom of oxygen (EC 1.14.14.-)
Reaction catalysed:
- cholesterol + reduced [NADPH--hemoprotein reductase] + O2 = (24S)-hydroxycholesterol + oxidized [NADPH--hemoprotein reductase] + H2O + H(+)
Rhea reactions: cholesterol + reduced [NADPH--hemoprotein reductase] + O2 = (24S)-hydroxycholesterol + oxidized [NADPH--hemoprotein reductase] + H2O + H(+) (RHEA:22716)
Comments:
- The enzyme can also produce 25-hydroxycholesterol.
- In addition, it can further hydroxylate the product to 24,25-dihydroxycholesterol and 24,27-dihydroxycholesterol.
- This reaction is the first step in the enzymic degradation of cholesterol in the brain as hydroxycholesterol can pass the blood-brain barrier whereas cholesterol cannot.
- The direct electron donor to the enzyme is EC 1.6.2.4.
- Formerly EC 1.14.13.98.
Cofactors recorded on its proteins: heme (2)
Pathways recorded on its proteins:
- Steroid metabolism; cholesterol degradation (2)
- Lipid metabolism; C21-steroid hormone metabolism (2)

Swiss-Prot proteins (2 in 2 organisms):
- Homo sapiens (Human): CYP46A1 (Q9Y6A2)
- Mus musculus (Mouse): Cyp46a1 (Q9WVK8)
